Pathway figure: Interleukin-6 Signaling in Triple Negative Breast Cancer Cells Elicits the Annexin A1/Formyl Peptide Receptor 1 Axis and Affects the Tumor Microenvironment
Paper: Interleukin-6 Signaling in Triple Negative Breast Cancer Cells Elicits the Annexin A1/Formyl Peptide Receptor 1 Axis and Affects the Tumor Microenvironment. Lara Vecchi, et al. Cells. 2022 May;11(10):1705. PMC9139391, F8a
Text mining of the figure suggests these Homo sapiens genes: FPR1, ANXA1, MAPK3, IL6R, IL6

Caption: Interaction between Annexin A1 (AnxA1) and Interleukin 6 (IL-6) in breast cancer. (A) IL-6 signaling pathway in MDA-MB-231 and MDA-MB-157 cells. (B) Cellular events in MDA-MB-231 and MDA-MB-157 lineages after the inhibition of IL-6 signaling using Tocilizumab (TCZ), decreasing STAT3 phosphorylation levels (pSTAT3). FPR1: formyl peptide receptor 1; IL-6R: IL-6-receptor; sIL-6R: soluble form of IL-6 receptor.
